coomassie Brilliant Blue
Rattus norvegicus, Comparative Toxicogenomics Database, MeSH C004692

Coomassie Brilliant Blue results in decreased activity of protein:
- P2rx7 (PMID 10860929)

Interactions in context:
- coomassie Brilliant Blue inhibits the reaction [Isoproterenol results in increased expression of CACNA1C protein] (PMID 39855041)
- coomassie Brilliant Blue inhibits the reaction [Isoproterenol results in increased expression of CYBB protein] (PMID 39855041)
- coomassie Brilliant Blue inhibits the reaction [Isoproterenol results in decreased expression of GJA1 protein] (PMID 39855041)
- coomassie Brilliant Blue inhibits the reaction [Isoproterenol results in decreased expression of GJA5 protein] (PMID 39855041)
- coomassie Brilliant Blue inhibits the reaction [Scorpion Venoms results in increased expression of IL1B protein] (PMID 30820829)
- coomassie Brilliant Blue inhibits the reaction [3'-O-(4-benzoyl)benzoyladenosine 5'-triphosphate promotes the reaction [[Oleic Acid co-treated with Palmitic Acid] results in increased secretion of IL6 protein]] (PMID 25348860)
- coomassie Brilliant Blue inhibits the reaction [Adenosine Triphosphate promotes the reaction [[Oleic Acid co-treated with Palmitic Acid] results in increased secretion of IL6 protein]] (PMID 25348860)
- coomassie Brilliant Blue inhibits the reaction [Isoproterenol results in increased expression of KCNJ3 protein] (PMID 39855041)
- coomassie Brilliant Blue inhibits the reaction [Isoproterenol results in increased expression of NOX4 protein] (PMID 39855041)
- coomassie Brilliant Blue inhibits the reaction [Adenosine Triphosphate results in increased activity of P2RX2 protein] (PMID 10860929)
- coomassie Brilliant Blue inhibits the reaction [Adenosine Triphosphate results in increased activity of P2RX4 protein] (PMID 10860929)
- coomassie Brilliant Blue binds to and results in decreased activity of P2RX7 protein (PMID 26070527)
- coomassie Brilliant Blue inhibits the reaction [3'-O-(4-benzoyl)benzoyladenosine 5'-triphosphate results in increased activity of P2RX7 protein] (PMID 10860929)
- coomassie Brilliant Blue inhibits the reaction [Isoproterenol results in increased phosphorylation of RYR2 protein] (PMID 39855041)
- coomassie Brilliant Blue inhibits the reaction [Isoproterenol results in increased expression of SCN5A protein] (PMID 39855041)
- coomassie Brilliant Blue inhibits the reaction [3'-O-(4-benzoyl)benzoyladenosine 5'-triphosphate results in increased phosphorylation of SYN1 protein] (PMID 18242779)
- coomassie Brilliant Blue inhibits the reaction [Isoproterenol results in increased expression of TGFB1 protein] (PMID 39855041)

Effects on cell and tissue processes:
- coomassie Brilliant Blue inhibits the reaction [[3'-O-(4-benzoyl)benzoyladenosine 5'-triphosphate results in increased activity of P2RX7 protein] which results in increased bleb assembly], in HEK293 Cells (PMID 10860929)
- coomassie Brilliant Blue inhibits the reaction [[3'-O-(4-benzoyl)benzoyladenosine 5'-triphosphate binds to and results in increased activity of P2RX7 protein] which results in increased cell death], in Retinal Ganglion Cells, Cells, Cultured (PMID 15914640)
- coomassie Brilliant Blue inhibits the reaction [3'-O-(4-benzoyl)benzoyladenosine 5'-triphosphate affects cellular calcium ion homeostasis], in Aorta (PMID 25704409)
- coomassie Brilliant Blue inhibits the reaction [3'-O-(4-benzoyl)benzoyladenosine 5'-triphosphate results in increased glutamate secretion, neurotransmission], in Cerebral Cortex, Synaptosomes (PMID 26071109)
- coomassie Brilliant Blue inhibits the reaction [[3'-O-(4-benzoyl)benzoyladenosine 5'-triphosphate binds to and results in increased activity of P2RX7 protein] which results in increased monoatomic ion transport], in Retinal Ganglion Cells, Cells, Cultured (PMID 15914640)
- coomassie Brilliant Blue inhibits the reaction [Adenosine Triphosphate results in increased positive regulation of glutamate secretion], in Brain, Cerebellum, Neurons, Cells, Cultured (PMID 18242779)
- coomassie Brilliant Blue inhibits the reaction [[3'-O-(4-benzoyl)benzoyladenosine 5'-triphosphate results in increased activity of P2RX7 protein] which results in increased positive regulation of neurotransmitter secretion], in Brain, Cerebellum, Neurons, Cells, Cultured (PMID 18242779)
- coomassie Brilliant Blue inhibits the reaction [3'-O-(4-benzoyl)benzoyladenosine 5'-triphosphate results in increased positive regulation of neurotransmitter secretion], in Brain, Cerebellum, Neurons, Cells, Cultured (PMID 18242779)
- coomassie Brilliant Blue inhibits the reaction [Scorpion Venoms results in increased positive regulation of sensory perception of pain], in Foot (PMID 30820829)
- coomassie Brilliant Blue inhibits the reaction [Oxaliplatin results in increased response to pain], in Foot (PMID 26071109)
- coomassie Brilliant Blue inhibits the reaction [3'-O-(4-benzoyl)benzoyladenosine 5'-triphosphate results in increased vasoconstriction], in Aorta (PMID 25704409)
